Selenocysteinyl-tRNA(Sec) biosynthesis in Ehrlichia ruminantium (strain Gardel)

Class: Aminoacyl-tRNA biosynthesis

Sub-pathway: L-seryl-tRNA(Sec) from L-serine and tRNA(Sec)
Step 1 of 1: Serine--tRNA ligase, gene serS (ERGA_CDS_04660), UniProt Q5FGY8, EC 6.1.1.11
  tRNA(Ser) + L-serine + ATP = L-seryl-tRNA(Ser) + AMP + diphosphate + H(+) [RHEA:12292]
  tRNA(Sec) + L-serine + ATP = L-seryl-tRNA(Sec) + AMP + diphosphate + H(+) [RHEA:42580]
  Location: Cytoplasm
  Function: Catalyzes the attachment of serine to tRNA(Ser). Is also able to aminoacylate tRNA(Sec) with serine, to form the misacylated tRNA L-seryl-tRNA(Sec), which will be further converted into selenocysteinyl-tRNA(Sec).
  Evidence for the pathway: by sequence model
